4-amino-L-phenylalanyl-[peptidyl-carrier protein] (cpd42849) in ModelSEED biochemistry

Formed in:
- ATP + p-Aminophenylalanine + holo-[peptidyl-carrier protein] <=> PPi + AMP + 4-amino-L-phenylalanyl-[peptidyl-carrier protein] (rxn54661)
Consumed in:
- O2 + Donor-H2 + 4-amino-L-phenylalanyl-[peptidyl-carrier protein] <=> H2O + Sulfur-Acceptors + (2R)-2-(4-aminophenyl)-L-seryl-[peptidyl-carrier protein] (rxn49496)